HYAL1: pathway-derived functional interactions
Reactome functional interaction network. Organism: Homo sapiens.

HYAL1 is acted on by [expression control] GATA2.